Pathway figure: Molecular pathways involved in animal glaucoma models at the level of retinal ganglion cell
Paper: Molecular pathways in experimental glaucoma models. Klaudia Bugara, et al. Front Neurosci. 2024;18(NA). PMC10982327, F2
Candidate Homo sapiens genes, from OCR of the figure and alias matching: SMAD2, SMAD3, SMAD4, SRC, FAS

Caption: The molecular pathways involved in animal glaucoma models at the level of retinal ganglion cell. TGF-β signaling: The canonical TGF-β signaling pathway begins with its binding to the type II receptor (TGF-βRII), which leads to phosphorylation and activation of the type I receptor (TGF-βRI). This process activates intracellular SMADs proteins (Smad2, Smad3, Smad4). The Smad complex moves to the cell nucleus, where it activates gene transcription, leading to the production of extracellular matrix. In trabecular meshwork cells, studies have shown that another important regulator, involved in TGF-β2-induced IOP increase, is Src kinase; the use of a potent Src inhibitor, Desatinib, resulted in alleviation of TGF-β2-induced IOP increase in rat eyes. Neurotrophins: The neurotrophic pathways provide support and protection to RGCs, and the loss of this support can contribute to the death of RGCs in glaucoma. The action of neurotrophins is mainly manifested through activation of two types of transmembrane glycoproteins, tropomyosin receptor kinases (TrkA, TrkB, and TrkC) and the low affinity neurotrophin receptor p75NTR. Trk activation triggers intricate signaling cascades, activating the Ras/ERK (extracellular signal-regulated kinase) pathway and stimulating mitogen-activated protein kinases (MAPs). Simultaneously, the PI-3 kinase/Akt pathway engages, and phospholipase C (PLC)-γ1 is activated (Mallone et al., 2020). The activation of p75NTR arises from the binding of immature precursor forms of neurotrophins (proNT), eliciting a dual effect on cell fate—either apoptosis or survival. This outcome is contingent upon the simultaneous expression of Trk receptors. Consequently, maintaining cellular homeostasis hinges on achieving equilibrium in the availability of proNTs and their mature counterparts, alongside the presence of both Trk and p75NTR receptors. Neuroinflammation: Microglia and astroglia are the cells involved in inflammatory mechanisms in the retina. Their function is to regulate ion concentration, metabolic support of neurons and neuroprotective activity. Microglia cells, once mature, can be activated by damage-associated molecular pathways (DAMPs), which are released by neuronal cells. In addition, increased IOP stimulates RGCs to produce and secrete heat shock proteins (HSPs). These factors stimulate microglial cells to secrete cytokines and chemokines, such as tumor necrosis factor-alpha (TNF-α), interleukin-6 (IL-6) and complement factors, which promote the morphological transformation of microglia into M1 (proinflammatory) and M2 (anti-inflammatory) macrophages. Inflammatory pathways are involved in the regulation of various genes that are upregulated in the retina. One of the regulatory factors is nuclear factor-kappa B (NF-κB)—it leads to upregulation of IL-1 cytokine family, IL-6 and TNF-α. TNF-α and another proapoptotic protein, FasL, have been implicated in the pathogenesis of glaucoma. Fas/FasL signaling: Fas ligand (FasL) is a protein that belongs to the TNF family. When bound to the Fas receptor, it causes induction of apoptotic and pro-inflammatory pathways. This pathway has been identified as involved in axonal degeneration, death of RGCs and induction of neuroinflammation in a chronic and induced mouse model of glaucoma. Another study used the small peptide molecule ONL1204, an antagonist of the Fas receptor, which was administered to mice by injection into the vitreous body. NADPH oxidase: Several recent studies have pointed to a significant role for NADPH oxidase (NOX) in oxidative stress during glaucoma. NOX has been identified as a major source of oxidative stress in many retinal eye diseases, such as age-related macular degeneration and ischemic retinopathy. Reactive oxygen species produced by NOX affect the regulation of various cellular processes such as proliferation, differentiation, and migration. Excitotoxicity: Glutamate plays an important function in regulating neurophysiological processes. However, increased stimulation of relevant receptors with glutamate leads to neuronal damage and death
